MNXR149794: abscisate,[reduced NADPH---hemoprotein reductase]:oxygen oxidoreductase (8'-hydroxylating)

Reaction: 2-cis-(+)-abscisate (MNXM725931) + [Reduced NADPH---hemoprotein reductase] (MNXM728239) + O2 (MNXM735438) = [Oxidized NADPH---hemoprotein reductase] (MNXM729103) + (+)-8'-hydroxyabscisate (MNXM733869) + H2O (WATER)
Not balanced or not checked.
EC numbers: 1.14.14.137 ((+)-abscisic acid 8'-hydroxylase)

The same reaction in each source database:
- KEGG R07202 (abscisate,[reduced NADPH---hemoprotein reductase]:oxygen oxidoreductase (8'-hydroxylating)): Abscisate + [Reduced NADPH---hemoprotein reductase] + Oxygen <=> 8'-Hydroxyabscisate + [Oxidized NADPH---hemoprotein reductase] + H2O
